CDH11 (cadherin 11, type 2, OB-cadherin (osteoblast))
Signalling relations curated in SPIKE. Organism: Homo sapiens.

- Upstream: MIR204 inhibits (-) CDH11. Real-Time RT-PCR [Lee 2010, PMID 20369013]
- Interacts with: CRK [PMID 17474147]; AHSA1 [PMID 17474147]; ATF7IP (Y2H) [PMID 15231748]